Organism: Caenorhabditis elegans

Member: Omega-3 fatty acid desaturase fat-1, gene fat-1, UniProt Q9NEQ0, EC 1.14.19.-
  (9Z,12Z)-octadecadienoyl-CoA + 2 Fe(II)-[cytochrome b5] + O2 + 2 H(+) => (9Z,12Z,15Z)-octadecatrienoyl-CoA + 2 Fe(III)-[cytochrome b5] + 2 H2O [RHEA:66040] PMID:14765186, PMID:22041902, PMID:24391980, PMID:9037020
  (8Z,11Z,14Z)-eicosatrienoyl-CoA + 2 Fe(II)-[cytochrome b5] + O2 + 2 H(+) => (8Z,11Z,14Z,17Z)-eicosatetraenoyl-CoA + 2 Fe(III)-[cytochrome b5] + 2 H2O [RHEA:36883] PMID:11972048, PMID:9037020
  (5Z,8Z,11Z,14Z)-eicosatetraenoyl-CoA + 2 Fe(II)-[cytochrome b5] + O2 + 2 H(+) => (5Z,8Z,11Z,14Z,17Z)-eicosapentaenoyl-CoA + 2 Fe(III)-[cytochrome b5] + 2 H2O [RHEA:36867] PMID:11972048, PMID:22041902, PMID:24391980, PMID:9037020
  (7Z,10Z,13Z,16Z)-docosatetraenoyl-CoA + 2 Fe(II)-[cytochrome b5] + O2 + 2 H(+) => (7Z,10Z,13Z,16Z,19Z)-docosapentaenoyl-CoA + 2 Fe(III)-[cytochrome b5] + 2 H2O [RHEA:40423] PMID:24391980
  (6Z,9Z,12Z)-octadecatrienoyl-CoA + 2 Fe(II)-[cytochrome b5] + O2 + 2 H(+) => (6Z,9Z,12Z,15Z)-octadecatetraenoyl-CoA + 2 Fe(III)-[cytochrome b5] + 2 H2O [RHEA:42180] PMID:22041902
  Location: Membrane; Multi-pass membrane protein
  Function: Omega-3 fatty acid desaturase that recognizes a range of 18- and 20-carbon omega-6 substrates. Introduces a double bond in the fatty acid chain three carbons away from terminal methyl group to biosynthesize n-3 (omega-3) polyunsaturated fatty acids (PUFAs) endogenously (PUFAs are essential for membrane structure and many cellular and physiological processes). Acts on a number of substrates like linoleoyl-CoA ((9Z,12Z)-octadecadienoyl-CoA, 18:2n-6), dihomo-gamma-linolenoyl-CoA ((8Z,11Z,14Z)-eicosatrienoyl-CoA, 20:3n-6), and arachidonoyl-CoA ((5Z,8Z,11Z,14Z)-eicosatetraenoyl-CoA, 20:4n-6), to generate alpha-linolenoyl-CoA ((9Z,12Z,15Z)-octadecatrienoyl-CoA, 18:3n-3), (8Z,11Z,14Z,17Z)-eicosatetraenoyl-CoA (20:4n-3) and (5Z,8Z,11Z,14Z,17Z)-eicosapentaenoyl-CoA (20:5n-3) respectively (PubMed:11972048, PubMed:14765186, PubMed:22041902, PubMed:24391980, PubMed:26806391, PubMed:9037020). Unlike plants, Caenorhabditis elegans desaturases seem to use fatty acyl-CoAs as substrates (By similarity).
  Evidence for the pathway: experimental (PMID:11972048, PMID:24391980, PMID:14765186, PMID:26806391)
Member: Delta(12) fatty acid desaturase fat-2, gene fat-2, UniProt G5EGA5, EC 1.14.19.-, 1.14.19.6
  (9Z)-octadecenoyl-CoA + 2 Fe(II)-[cytochrome b5] + O2 + 2 H(+) => (9Z,12Z)-octadecadienoyl-CoA + 2 Fe(III)-[cytochrome b5] + 2 H2O [RHEA:25856] PMID:10775428, PMID:11972048, PMID:22041902, PMID:26806391
  (9Z)-hexadecenoyl-CoA + 2 Fe(II)-[cytochrome b5] + O2 + 2 H(+) => (9Z,12Z)-hexadecadienoyl-CoA + 2 Fe(III)-[cytochrome b5] + 2 H2O [RHEA:45096] PMID:10775428, PMID:22041902
  (9Z,12Z)-octadecadienoyl-CoA + 2 Fe(II)-[cytochrome b5] + O2 + 2 H(+) => (9Z,12Z,15Z)-octadecatrienoyl-CoA + 2 Fe(III)-[cytochrome b5] + 2 H2O [RHEA:66040] PMID:22041902
  (9Z)-heptadecenoyl-CoA + 2 Fe(II)-[cytochrome b5] + O2 + 2 H(+) => (9Z,12Z)-heptadecadienoyl-CoA + 2 Fe(III)-[cytochrome b5] + 2 H2O [RHEA:42196] PMID:22041902
  (9Z)-pentadecenoyl-CoA + 2 Fe(II)-[cytochrome b5] + O2 + 2 H(+) => (9Z,12Z)-pentadecadienoyl-CoA + 2 Fe(III)-[cytochrome b5] + 2 H2O [RHEA:42192] PMID:22041902
  (6Z,9Z,12Z)-octadecatrienoyl-CoA + 2 Fe(II)-[cytochrome b5] + O2 + 2 H(+) => (6Z,9Z,12Z,15Z)-octadecatetraenoyl-CoA + 2 Fe(III)-[cytochrome b5] + 2 H2O [RHEA:42180] PMID:22041902
  (9Z)-tetradecenoyl-CoA + 2 Fe(II)-[cytochrome b5] + O2 + 2 H(+) => (9Z,12Z)-tetradecadienoyl-CoA + 2 Fe(III)-[cytochrome b5] + 2 H2O [RHEA:42176] PMID:22041902
  Location: Membrane; Multi-pass membrane protein
  Evidence for the pathway: experimental (PMID:11972048, PMID:26806391)
Member: Delta(6)-fatty-acid desaturase fat-3, gene fat-3, UniProt Q23221, EC 1.14.19.3
  (9Z,12Z)-octadecadienoyl-CoA + 2 Fe(II)-[cytochrome b5] + O2 + 2 H(+) => (6Z,9Z,12Z)-octadecatrienoyl-CoA + 2 Fe(III)-[cytochrome b5] + 2 H2O [RHEA:47140] PMID:11972048, PMID:9480865
  (9Z,12Z,15Z)-octadecatrienoyl-CoA + 2 Fe(II)-[cytochrome b5] + O2 + 2 H(+) => (6Z,9Z,12Z,15Z)-octadecatetraenoyl-CoA + 2 Fe(III)-[cytochrome b5] + 2 H2O [RHEA:47144] PMID:11972048
  Location: Membrane; Multi-pass membrane protein
  Function: Can function as a Delta(6) fatty acid desaturase. Introduces a double bond in the fatty acid chain 6 carbons away from carboxy terminal to biosynthesize polyunsaturated fatty acids (PUFAs) endogenously (PUFAs are essential for membrane structure and many cellular and physiological processes). Acts on a variety of substrates such as linoleoyl-CoA ((9Z,12Z)-octadecadienoyl-CoA, C18:2n-6) and alpha-linolenoyl-CoA ((9Z,12Z,15Z)-octadecatrienoyl-CoA, C18:3n-3) to produce gamma-linolenoyl-CoA ((6Z,9Z,12Z)-octadecatrienoyl-CoA, C18:3n-6) and (6Z,9Z,12Z,15Z)-octadecatetraenoyl-CoA (18:4n-3) respectively (PubMed:11972048, PubMed:9480865). Unlike plants, Caenorhabditis elegans desaturases seem to use fatty acyl-CoAs as substrates (By similarity). Plays a role in synaptic vesicle recycling by regulating synaptojanin unc-26 localization at synapses (PubMed:18094048).
  Evidence for the pathway: experimental (PMID:11972048, PMID:9480865)
Member: Delta(5) fatty acid desaturase fat-4, gene fat-4, UniProt G5EG11, EC 1.14.19.37, 1.14.19.44
  (11Z,14Z)-eicosadienoyl-CoA + 2 Fe(II)-[cytochrome b5] + O2 + 2 H(+) => (5Z,11Z,14Z)-eicosatrienoyl-CoA + 2 Fe(III)-[cytochrome b5] + 2 H2O [RHEA:46524] PMID:9917342
  (11Z,14Z,17Z)-eicosatrienoyl-CoA + 2 Fe(II)-[cytochrome b5] + O2 + 2 H(+) => (5Z,11Z,14Z,17Z)-eicosatetraenoyl-CoA + 2 Fe(III)-[cytochrome b5] + 2 H2O [RHEA:46528] PMID:9917342
  (8Z,11Z,14Z,17Z)-eicosatetraenoyl-CoA + 2 Fe(II)-[cytochrome b5] + O2 + 2 H(+) => (5Z,8Z,11Z,14Z,17Z)-eicosapentaenoyl-CoA + 2 Fe(III)-[cytochrome b5] + 2 H2O [RHEA:46420] PMID:11972048, PMID:26806391
  (8Z,11Z,14Z)-eicosatrienoyl-CoA + 2 Fe(II)-[cytochrome b5] + O2 + 2 H(+) => (5Z,8Z,11Z,14Z)-eicosatetraenoyl-CoA + 2 Fe(III)-[cytochrome b5] + 2 H2O [RHEA:46424] PMID:11972048, PMID:9917342, PMID:26806391
  Location: Membrane; Multi-pass membrane protein
  Function: Can function as a Delta(5) fatty acid desaturase and behaves as a (8-3) desaturase. Introduces a double bond in the fatty acid chain 5 carbons away from carboxy terminal to biosynthesize polyunsaturated fatty acids (PUFAs) endogenously (PUFAs are essential for membrane structure and many cellular and physiological processes). Acts on a variety of substrates such as dihomo-gamma-linoleoyl-CoA ((8Z,11Z,14Z)-eicosatrienoyl-CoA, 20:3n-6) to generate arachidonoyl-CoA ((5Z,8Z,11Z,14Z)-eicosatetraenoyl-CoA, 20:4n-6). Also acts on a number of other substrates, including fatty acids that do not contain a double bond at the 8 position like (11Z,14Z,17Z)-eicosatrienoyl-CoA (20:3n-3) to produce (5Z,11Z,14Z,17Z)-eicosatetraenoyl-CoA (20:4n-3) (PubMed:11972048, PubMed:26806391, PubMed:9845325, PubMed:9917342). Unlike plants, Caenorhabditis elegans desaturases seem to use fatty acyl-CoAs as substrates (By similarity).
  Evidence for the pathway: experimental (PMID:11972048, PMID:9845325, PMID:9917342)

Pathway: polyunsaturated fatty acid biosynthesis (lipid metabolism) in Caenorhabditis elegans.
